Phosphorylated mitogen-activated protein kinase FUS3 (Mitogen-activated protein kinase FUS3, FUS3, UniProt P16892)

Organism: Saccharomyces cerevisiae S288C
Modifications: Phosphate on FUS3
EC: 2.7.11.24

Regulation:
Serine/threonine-protein kinase STE7 activates (+) Phosphorylated mitogen-activated protein kinase FUS3

Function:
Together with closely related KSS1, FUS3 is the final kinase in the signal transduction cascade regulating activation/repression of the mating and filamentation pathways, induced by pheromone and nitrogen/carbon limitation, respectively. Phosphorylated FUS3 activates the mating but suppresses the filamentation pathway, whereas activated KSS1 activates both pathways. Pheromone-activated FUS3 functions by inhibiting the binding of the transcriptional activator STE12 to filamentation specific genes while inducing its binding to and activity at mating specific genes. Non-activated FUS3 has a repressive effect on STE12 transcriptional activity. KSS1 can partially compensate for the lack of FUS3 but mating efficiency is reduced and the filamentation program is partially activated upon pheromone signaling. FUS3 phosphorylates STE7, STE5, FAR1, DIG1, DIG2 and STE12. - SGD